Organism: Homo sapiens
Assembly: Heterodimer

Components:
SNX4 (Sorting nexin-4, UniProt O95219), 1 copy
SNX7 (Sorting nexin-7, UniProt Q9UNH6), 1 copy

Evidence: physical interaction evidence used in manual assertion (ECO:0000353); intact:EBI-8099793
References: PMID 32513819, PMID 33374212, PMID 40144551, PMID 23085988

Complex: SNX4-SNX7, autophagosome assembly regulating complex
Complex Portal accession: CPX-26716
Also called: SNX4-SNX7, endocytosis regulating complex; Sorting nexin complex

Facilitates membrane remodelling and the formation of tubules and vesicles for cargo transport and functions as a critical regulator of the phospholipid scramblase ATG9A (Q7Z3C6) trafficking within the endocytic network, a process essential for productive autophagosome biogenesis. Loss of either SNX4 or SNX7 disrupts ATG9A export from recycling endosomal compartments, causing its mislocalization to degradative organelles, and impairs autophagosome formation.

Properties: SNX4 and SNX7 interact through the BAR (Bin/Amphiphysin/Rvs) domain to control autophagosome biogenesis. The BAR domain recognizes and interacts with regions of membrane curvature, lipid composition, and cargo density.

Gene Ontology: phosphatidylinositol binding (GO:0035091); endocytic vesicle (GO:0030139); early endosome membrane (GO:0031901); positive regulation of autophagosome assembly (GO:2000786)